serine-threonine kinase receptor-associated protein
KEGG ortholog K13137
Symbol: STRAP, UNRIP

Functional classification
* KEGG Orthology (KO) > Brite Hierarchies > Protein families: genetic information processing > Spliceosome
* Spliceosome > Other splicing related proteins > Proteins involved in snRNP biogenesis > SMN complex factors

Genes in model organisms
* Homo sapiens (human): STRAP
* Mus musculus (house mouse): Strap
* Drosophila melanogaster (fruit fly): CG10459, wmd
* Arabidopsis thaliana (thale cress): AT1G15470, AT1G52730, AT3G15610
* Rattus norvegicus (rat): Strap
* Danio rerio (zebrafish): strap
* Oryza sativa japonica (Japanese rice): 4328675, 4341446

References
* Carissimi C et al. Unrip is a component of SMN complexes active in snRNP assembly. FEBS Lett 579:2348-54 (2005) doi:10.1016/j.febslet.2005.03.034
* Seong HA et al. Regulation of transforming growth factor-beta signaling and PDK1 kinase activity by physical interaction between PDK1 and serine-threonine kinase receptor-associated protein. J Biol Chem 280:42897-908 (2005) doi:10.1074/jbc.M507539200
